Organism: Mus musculus

Receptors in cell-cell communication lists:
Rara (Retinoic acid receptor alpha): listed by MEBOCOST; metabolite nuclear receptor
Rarb (Retinoic acid receptor beta): listed by MEBOCOST; metabolite nuclear receptor
Rarg (Retinoic acid receptor gamma): listed by MEBOCOST; metabolite nuclear receptor
Rxra (Retinoic acid receptor RXR-alpha): listed by MEBOCOST; metabolite nuclear receptor
Rxrb (Retinoic acid receptor RXR-beta): listed by MEBOCOST; metabolite nuclear receptor
Rxrg (Retinoic acid receptor RXR-gamma): listed by MEBOCOST; metabolite nuclear receptor
Stra6 (Receptor for retinol uptake STRA6): listed by MEBOCOST; metabolite transporter; PMID 27830500

Ligand: Retinal